Organism: Mycolicibacterium paratuberculosis (strain ATCC BAA-968 / K-10) (Mycobacterium paratuberculosis)

Sub-pathway: phosphatidylethanolamine from CDP-diacylglycerol
Step 2 of 2: Phosphatidylserine decarboxylase proenzyme, gene psd (MAP_3930c), UniProt Q73SZ2, EC 4.1.1.65
  a 1,2-diacyl-sn-glycero-3-phospho-L-serine + H(+) = a 1,2-diacyl-sn-glycero-3-phosphoethanolamine + CO2 [RHEA:20828]
  Cofactors: pyruvate
  Location: Cell membrane; Peripheral membrane protein
  Evidence for the pathway: by sequence model

Pathway: phosphatidylethanolamine biosynthesis (phospholipid metabolism) in Mycolicibacterium paratuberculosis (strain ATCC BAA-968 / K-10) (Mycobacterium paratuberculosis).
